iEcolC_1368: Glycine and Serine Metabolism
Organism: Escherichia coli ATCC 8739
14 reactions and 14 genes.

- NADP+ + D-Serine <-> 2-Aminomalonate semialdehyde + H+ + NADPH in the cytosol. D-serine dehydrogenase, encoded by EcolC_2119.
- NADP+ + L-Serine <-> 2-Aminomalonate semialdehyde + H+ + NADPH in the cytosol. L-serine dehydrogenase (EC 1.1.1.276), encoded by EcolC_2119.
- ATP + (R)-Glycerate -> D-Glycerate 2-phosphate + ADP + H+ in the cytosol. Glycerate kinase (EC 2.7.1.31, 2.7.1.165), encoded by EcolC_0576.
- N-Methyltryptophan + H2O + O2 -> Formaldehyde + Hydrogen peroxide + L-Tryptophan in the cytosol. N-methyltryptophan oxidase (EC 1.5.3.2), encoded by EcolC_2541.
- 3-Phospho-D-glycerate + NAD+ -> 3-Phosphohydroxypyruvate + H+ + NADH in the cytosol. Phosphoglycerate dehydrogenase (EC 1.1.1.95), encoded by EcolC_0797.
- 3-Phosphohydroxypyruvate + L-Glutamate -> 2-Oxoglutarate + O-Phospho-L-serine in the cytosol. Phosphoserine transaminase (EC 2.6.1.52), encoded by EcolC_2689.
- H2O + O-Phospho-L-serine -> Phosphate + L-Serine in the cytosol. Phosphoserine phosphatase (L-serine) (EC 3.1.3.3), encoded by EcolC_3668.
- L-Serine + 5,6,7,8-Tetrahydrofolate <-> Glycine + H2O + 5,10-Methylenetetrahydrofolate in the cytosol. Glycine hydroxymethyltransferase, reversible (EC 2.1.2.1), encoded by EcolC_1126.
- Acetyl-CoA + Glycine <-> L-2-Amino-3-oxobutanoate + CoA in the cytosol. Glycine C-acetyltransferase (EC 2.3.1.29, 2.3.1.37), encoded by EcolC_0091.
- L-Serine -> Ammonium + Pyruvate in the cytosol. L-serine deaminase (EC 4.3.1.15, 4.3.1.19, 4.3.1.17), encoded by EcolC_0586 or EcolC_1819 or EcolC_1819 or EcolC_4286.
- H2O + O-Phospho-L-serine -> Phosphate + L-Serine in the periplasm. Phospho-L-serine phosphatase (periplasmic) (EC 3.1.3.3), encoded by EcolC_3972.
- D-Serine -> Ammonium + Pyruvate in the cytosol. D-serine deaminase (EC 4.3.1.18), encoded by EcolC_1303.
- NAD+ + L-Threonine -> L-2-Amino-3-oxobutanoate + H+ + NADH in the cytosol. L-threonine dehydrogenase (EC 1.1.1.103), encoded by EcolC_0092.
- H2O + O2 + Sarcosine -> Formaldehyde + Glycine + Hydrogen peroxide in the cytosol. Sarcosine oxidase (EC 1.5.3.1), encoded by EcolC_2541.

Genes: EcolC_2119, EcolC_1126, EcolC_0091, EcolC_0576, EcolC_2541, EcolC_0797, EcolC_2689, EcolC_3668, EcolC_3972, EcolC_1303, EcolC_0586, EcolC_1819, EcolC_4286, EcolC_0092